Kinetic measurements of one enzymatic reaction
Escherichia coli: beta-aspartyl-peptidase (EC 3.4.19.5).
  forward direction; recombinant; pH 7.4, 35 °C; Vmax/Km(beta-L-Aspartyl-L-phenylalanine) 7.017 l g^-1 s^-1, Km(beta-L-Aspartyl-L-phenylalanine) 0.00012 M, Vmax 0.0008417 mol s^-1 g^-1
Nostoc sp.: beta-aspartyl-peptidase (EC 3.4.19.5), all3922 (Q8YQB1). Source: Isoaspartyl dipeptidase activity of plant-type asparaginases (PMID 11988085).
  forward direction; recombinant; pH 7.4, 35 °C; Km(beta-L-Aspartyl-L-phenylalanine) 0.00068 M, Vmax 0.000335 mol s^-1 g^-1, Vmax/Km(beta-L-Aspartyl-L-phenylalanine) 0.5 l g^-1 s^-1
Synechocystis sp.: beta-aspartyl-peptidase (EC 3.4.19.5), sll0422 (P74383). Source: Isoaspartyl dipeptidase activity of plant-type asparaginases (PMID 11988085).
  forward direction; recombinant; pH 7.4, 35 °C; Vmax/Km(beta-L-Aspartyl-L-phenylalanine) 0.7 l g^-1 s^-1, Vmax 0.0003933 mol s^-1 g^-1, Km(beta-L-Aspartyl-L-phenylalanine) 0.00056 M

Reaction: H2O + beta-L-Aspartyl-L-phenylalanine <-> L-Aspartate + L-Phenylalanine (SABIO-RK)